Organism: Desulfovibrio magneticus RS-1
Source: RegPrecise 3
Regulator type: Transcription factor
Regulation mode: repressor
Size: 1 genes in 1 operons
Method: comparative genomics reconstruction; positions are relative to the first gene's start codon

Regulated operons:
Operon arsC
  Site: ATTTTGGTAGTTTGAAAAAT at -226 (score 5)
  arsC (DMR_01880): Arsenate reductase (EC 1.20.4.1)

Regulon: ArsR2 regulon
Biological process: Arsenic resistance
Regulator family: ArsR
Regulator locus tag: DMR_37370
Regulog: ArsR2 - Desulfovibrionales
